Left side:
- N-hexadecanoylsphinganine: CHEBI:67042; formula C34H69NO3, charge 0; SMILES CCCCCCCCCCCCCCCC(=O)N[C@@H](CO)[C@H](O)CCCCCCCCCCCCCCC
- a 1,2-diacyl-sn-glycero-3-phosphocholine [1,2-diacyl-sn-glycero-3-phosphocholine]: CHEBI:57643; formula C10H18NO8PR2, charge 0; SMILES [1*]C(=O)OC[C@H](COP(=O)([O-])OCC[N+](C)(C)C)OC([2*])=O
Right side:
- N-hexadecanoyl-sphinganine-1-phosphocholine [N-hexadecanoylsphinganine-1-phosphocholine]: CHEBI:78647; formula C39H81N2O6P, charge 0; SMILES CCCCCCCCCCCCCCCC(=O)N[C@@H](COP(=O)([O-])OCC[N+](C)(C)C)[C@H](O)CCCCCCCCCCCCCCC
- a 1,2-diacyl-sn-glycerol [1,2-diacyl-sn-glycerol]: CHEBI:17815; formula C5H6O5R2, charge 0; SMILES [1*]C(=O)OC[C@H](CO)OC([2*])=O
Reaction SMILES (left to right): CCCCCCCCCCCCCCCC(=O)N[C@@H](CO)[C@H](O)CCCCCCCCCCCCCCC.[1*]C(=O)OC[C@]([H])(COP(=O)([O-])OCC[N+](C)(C)C)OC([2*])=O>>CCCCCCCCCCCCCCCC(=O)N[C@@H](COP(=O)([O-])OCC[N+](C)(C)C)[C@H](O)CCCCCCCCCCCCCCC.[1*]C(=O)OC[C@H](CO)OC([2*])=O
Status: approved, chemically balanced.

Enzymes curated in Swiss-Prot (9 proteins, 6 organisms):
- Homo sapiens (Human): SGMS1, Phosphatidylcholine:ceramide cholinephosphotransferase 1 (Q86VZ5; physiological direction left-to-right and right-to-left; experimental; PMID:19454763, PMID:14685263); SGMS2, Phosphatidylcholine:ceramide cholinephosphotransferase 2 (Q8NHU3; physiological direction left-to-right and right-to-left; experimental; PMID:19454763, PMID:14685263)
- Gallus gallus (Chicken): SGMS1, Phosphatidylcholine:ceramide cholinephosphotransferase 1 (Q7T3T4; physiological direction left-to-right and right-to-left; by similarity)
- Macaca fascicularis (Crab-eating macaque) (Cynomolgus monkey): SGMS2, Phosphatidylcholine:ceramide cholinephosphotransferase 2 (Q4R763; physiological direction left-to-right and right-to-left; by similarity)
- Mus musculus (Mouse): Sgms1, Phosphatidylcholine:ceramide cholinephosphotransferase 1 (Q8VCQ6; physiological direction left-to-right and right-to-left; by similarity); Sgms2, Phosphatidylcholine:ceramide cholinephosphotransferase 2 (Q9D4B1; physiological direction left-to-right and right-to-left; by similarity)
- Rattus norvegicus (Rat): Sgms2, Phosphatidylcholine:ceramide cholinephosphotransferase 2 (Q4JM44; physiological direction left-to-right and right-to-left; by similarity); Sgms1, Phosphatidylcholine:ceramide cholinephosphotransferase 1 (Q7TSX5; physiological direction left-to-right and right-to-left; by similarity)
- Sus scrofa (Pig): SGMS1, Phosphatidylcholine:ceramide cholinephosphotransferase 1 (A0AAS4; physiological direction left-to-right and right-to-left; by similarity)

Literature: PMID:19454763

These participants make up RHEA:41796: N-hexadecanoylsphinganine + a 1,2-diacyl-sn-glycero-3-phosphocholine = N-hexadecanoyl-sphinganine-1-phosphocholine + a 1,2-diacyl-sn-glycerol
Specific form of: an N-acylsphinganine + a 1,2-diacyl-sn-glycero-3-phosphocholine = an N-acylsphinganine-1-phosphocholine + a 1,2-diacyl-sn-glycerol (RHEA:44620)
